MDK
Organism: Homo sapiens
Protein name: Midkine

Ligands in cell-cell communication lists:
- ALK (ALK tyrosine kinase receptor): listed by HPMR (via LIANA); most lists have ligand and receptor the other way round